Breast Cancer with Increased Drug Resistance, Invasion Ability, and Cancer Stem Cell Properties through Metabolism Reprogramming
Breast Cancer with Increased Drug Resistance, Invasion Ability, and Cancer Stem Cell Properties through Metabolism Reprogramming. Kian-Hwee Chong, et al. Int J Mol Sci. 2022 Nov;23(21):12875. PMC9658063, F4a

Schematic of metabolic pathways involved in MCF-7 cells with drug resistance. (A) Overview of changes in metabolic products in integrated energy metabolism pathways. The green frame indicates the pentose phosphate pathway. The red frame indicates the glycolysis pathway. The gray frame indicates the glycerol metabolism pathway. The green frame indicates the TCA cycle. The yellow frame indicates the hexamine biosynthesis pathway, and the blue frame indicates the amino acid metabolic pathway. Red arrows indicate metabolic products upregulated in the MCF-7-D500 cells, and green arrows indicate downregulated metabolic products. (B) The expression levels of metabolites significantly differed between the MCF-7 and MCF-7-D500 cells in their respective pathways. (* p < 0.05; ** p < 0.01, *** p < 0.001).
